Curated chemical-gene interactions, Comparative Toxicogenomics Database
Organism: Homo sapiens

The compound results in increased expression of mRNA:
- BMP6, CXCL8, EREG, IL24, MET, PID1, SLPI (PMID 32816093)

Compound: Iproniazid (MeSH D007490)
